Text mining of the figure suggests these Homo sapiens genes: FADD, VIT

Caption: The metabolism of cholesterol, methyl-branched fatty acids and odd-chain length lipids will raise the intracellular levels of the C3 compounds propionate or propionyl-CoA, which Mtb finds highly toxic. The bacterium has developed three different strategies to detoxify propionyl-CoA. Isocitrate lyase activity has been suborned to fulfill the function of methylcitrate lyase in the last step of the methyl citrate cycle to generate the TCA cycle intermediate succinate. The methylmalonyl pathway has also been mobilized to metabolize propionyl-CoA to produce succinyl-CoA via the VitB12-dependent activity of methylmalonyl-CoA mutase. Finally, intermediates from the methylmalonyl pathway can be incorporated directly into the abundant, methyl-branched lipids of the bacterial cell wall, such as PDIM and SL-1.
Paper: Mycobacterium tuberculosis wears what it eats. David G. Russell, et al. Cell Host Microbe. ;8(1):68-76. PMC2929656, Figure 4
Pathway figure: Mycobacterium tuberculosis wears what it eats
